A KEGG ortholog group

[Pathways]
Cytokine-cytokine receptor interaction (map04060)
RIG-I-like receptor signaling pathway (map04622)
JAK-STAT signaling pathway (map04630)

[Functional classification]
KEGG Orthology (KO) > Brite Hierarchies > Protein families: signaling and cellular processes > Cytokines and neuropeptides
Cytokines and neuropeptides > Cytokines > Interferons

The ortholog described above: interferon kappa
KEGG ortholog K05441
Symbol: IFNK

[Genes in model organisms]
Homo sapiens (human): IFNK
Mus musculus (house mouse): Ifnk
Rattus norvegicus (rat): Ifnk

[Cross-references]
GO: 0005132

[References]
LaFleur DW et al. Interferon-kappa, a novel type I interferon expressed in human keratinocytes. J Biol Chem 276:39765-71 (2001) doi:10.1074/jbc.M102502200
Fensterl V and Sen GC. Interferons and viral infections. Biofactors 35:14-20 (2009) doi:10.1002/biof.6
